DCTD (Homo sapiens): relations recorded in Comparative Toxicogenomics Database
Gene-to-gene relations here were derived automatically, often by joining two papers through a shared chemical. They need not mean that one gene acts on the other.

DCTD has its expression controlled by INS [PMID 28628672].
DCTD has its state changed by ABCC1 [PMID 12018890, 23052202, 26598702]; AQP9 [PMID 15336539, 16968895, 19100828, 23563754, 25953102, 26598702]; CSF3 [PMID 22940758, 26598702]; OGA; SLC2A1 [PMID 17064664, 26598702].
DCTD is affected by 3-isobutyl-1-methyl-7H-xanthine [PMID 28628672]; 4,4'-sulfonyldiphenol [PMID 34186270]; Arsenic Trioxide [PMID 26598702]; CGP 52608 [PMID 28238834]; acrolein [PMID 32699268]; all-trans-retinoic acid [PMID 33167477]; alpha phellandrene [PMID 25075043]; alpha-pinene [PMID 32699268]; antimycin A [PMID 33512557]; bisphenol F [PMID 28628672]; cobalt dichloride [PMID 19320972]; cyclosporin A [PMID 20106945]; deguelin [PMID 33512557]; dexamethasone [PMID 28628672]; enzyme inhibitor [PMID 23301498]; indometacin [PMID 28628672]; ivermectin [PMID 32959892]; ozone [PMID 32699268]; sunitinib [PMID 31533062]; temozolomide [PMID 31758290]; trichostatin A [PMID 28542535]; valproic acid [PMID 23179753, 25979313]; volatile organic compound [PMID 32699268].
DCTD is in a complex with RORA.